Organism: Vibrio parahaemolyticus RIMD 2210633
Source: RegPrecise 3
Regulator type: Transcription factor
Size: 4 genes in 3 operons
Method: comparative genomics reconstruction; positions are relative to the first gene's start codon

Regulated operons:
- VP1894. Site: AACTGTTTACCTATT-(9)-AACTGTATCAGTGAA at -34 (score 6.6). Genes: VP1894: hypothetical protein.
- COG0348. Site: AACTGTTCAGCCGTT-(9)-AACTGTACTGACTTT at -155 (score 6.7). Genes: COG0348 (VP3052): Polyferredoxin.
- PF01654-PF02322. Site: ATCTGTTATAGGTTT-(9)-GTCTGTACCTACTTC at -100 (score 8). Genes: PF01654 (VPA1137): Cytochrome d ubiquinol oxidase subunit I (EC 1.10.3.-); PF02322 (VPA1138): Cytochrome d ubiquinol oxidase subunit II (EC 1.10.3.-).

Regulon: YdcR regulon
Regulator family: GntR/MocR
Regulator locus tag: VPA1136, VP1896
Regulog: YdcR - Vibrionales
